AMDHD2
Organism: Homo sapiens
Identifier: Q9Y303
Protein name: N-acetylglucosamine-6-phosphate deacetylase

Regulation collected from pathway and interaction resources:
Binding partners, no direction known: GNPDA2 [HINT, HuRI, IntAct; PMID 33961781, 25416956, 29892012]

Intercellular roles and location: intracellular